pikromycin synthase
Rhea reaction RHEA:40543

Enzyme classification: EC 1.14.15.33, pikromycin synthase
Equation: 10-deoxymethymycin + 2 reduced [2Fe-2S]-[ferredoxin] + O2 + 2 H(+) = neomethymycin + 2 oxidized [2Fe-2S]-[ferredoxin] + H2O
Participants:
- 10-deoxymethymycin [10-deoxymethymycin(1+)]: CHEBI:63307; formula C25H44NO6, charge 1; SMILES CC[C@H]1OC(=O)[C@H](C)[C@@H](O[C@@H]2O[C@H](C)C[C@H]([NH+](C)C)[C@H]2O)[C@@H](C)C[C@@H](C)C(=O)/C=C/[C@H]1C
- O2 [dioxygen]: CHEBI:15379; formula O2, charge 0; SMILES O=O
- 2 x reduced [2Fe-2S]-[ferredoxin]: GENERIC:10001; reactive part [2Fe-2S](1+) (CHEBI:33738)
- 2 x H(+) [hydron]: CHEBI:15378; formula H, charge 1; SMILES [H+]
- neomethymycin [neomethymycin(1+)]: CHEBI:77353; formula C25H44NO7, charge 1; SMILES C[C@@H]1C[C@H]([NH+](C)C)[C@@H](O)[C@H](O[C@H]2[C@@H](C)C[C@@H](C)C(=O)/C=C/[C@@H](C)[C@@H]([C@@H](C)O)OC(=O)[C@@H]2C)O1
- H2O [water]: CHEBI:15377; formula H2O, charge 0; SMILES O
- 2 x oxidized [2Fe-2S]-[ferredoxin]: GENERIC:10000; reactive part [2Fe-2S](2+) (CHEBI:33737)
Reaction SMILES (left to right): CC[C@H]1OC(=O)[C@H](C)[C@@H](O[C@@H]2O[C@H](C)C[C@H]([NH+](C)C)[C@H]2O)[C@@H](C)C[C@@H](C)C(=O)/C=C/[C@H]1C.S1[Fe]S[Fe+]1.S1[Fe]S[Fe+]1.O=O.[H+].[H+]>>C[C@@H]1C[C@H]([NH+](C)C)[C@@H](O)[C@H](O[C@H]2[C@@H](C)C[C@@H](C)C(=O)/C=C/[C@@H](C)[C@@H]([C@@H](C)O)OC(=O)[C@@H]2C)O1.S1[Fe+]S[Fe+]1.S1[Fe+]S[Fe+]1.[H]O[H]
Status: approved, chemically balanced.
Cross-references: MetaCyc RXN-15101; KEGG R06462

Enzymes curated in Swiss-Prot (1 proteins, 1 organisms):
- Streptomyces venezuelae: pikC, Cytochrome P450 monooxygenase PikC (O87605; experimental; PMID:16825192, PMID:19124459, PMID:19833867, PMID:24627965, PMID:9778370, PMID:9831532)

Literature: PMID:11720530, PMID:16825192, PMID:19124459, PMID:9831532
